TRNA-queuosine biosynthesis in Roseobacter litoralis (strain ATCC 49566 / DSM 6996 / JCM 21268 / NBRC 15278 / OCh 149)

Class: tRNA modification

Member: Epoxyqueuosine reductase, gene queG (RLO149_c039460), UniProt F7ZDR3, EC 1.17.99.6
  epoxyqueuosine(34) in tRNA + AH2 = queuosine(34) in tRNA + A + H2O [RHEA:32159]
  Cofactors: cob(II)alamin, [4Fe-4S] cluster
  Location: Cytoplasm
  Evidence for the pathway: by sequence model
